Oprd1 (MGI:MGI:97438)
GO-CAM causal activity model. Organism: Mus musculus.

Annotated activities:
- Oprd1 has G protein-coupled opioid receptor activity [PMID 8738226]
- Oprd1 acts causally upstream of or within neuropeptide signaling pathway [PMID 8393575]
- Oprd1 acts causally upstream of or within not adenylate cyclase-activating dopamine receptor signaling pathway [PMID 8738226]
- Oprd1 acts causally upstream of or within adenylate cyclase-inhibiting G protein-coupled receptor signaling pathway [PMID 8738226]
- Oprd1 acts causally upstream of or within adult locomotory behavior [PMID 10835636]
Other statements:
- Oprd1 (located in membrane) [PMID 8393575]
- Oprd1 (located in membrane) [PMID 8738226]